CLGN: innate immunity interactions
Curated in InnateDB. Organism: Homo sapiens.

- Complex of 11 interactors (physical association). anti tag coimmunoprecipitation, epithelial cell, embryonic kidney cell line, PMID 21903422
- Complex of 8 interactors (physical association). anti tag coimmunoprecipitation, epithelial cell, embryonic kidney cell line, PMID 21903422